Caption: Important nodes and metabolic pathways related to y-PGA synthesis and cellular growth
Paper: Optimized biosynthesis and performance enhancement of γ-PGA from Bacillus licheniformis: a study on wettability, microstructure, and environmental performance. Mingming Cheng, et al. Sci Rep. 2025;15(NA). PMC12234983, F7
Pathway figure: Optimized biosynthesis and performance enhancement of Gamma-PGA from Bacillus licheniformis: a study on wettability, microstructure, and environmental performance
